Ahr: innate immunity interactions
Curated in InnateDB. Organism: Mus musculus.

- Stat3 physically associates with Ahr gene (physical association; Ahr DNA). chromatin immunoprecipitation array, T-helper 17 cell, spleen, PMID 20493732